PPRC1 (peroxisome proliferator-activated receptor gamma, coactivator-related 1)
Signalling relations curated in SPIKE. Organism: Homo sapiens.

- Upstream: MYC activates (+) PPRC1 by transcription regulation. MYC putative target genes [Zeller 2006, PMID 17093053]
- Interacts with: ELOC (Y2H) [PMID 17145710]